Caption: . : mechanisms of “early-phase” and “late-phase” immunity. Parasite development after traversal of the midgut epithelium is subjected to two “phases” of the mosquito innate immune response. An “early-phase” limits the ookinete survival before or at the transition to oocyst differentiation. As ookinetes traverse the midgut epithelium they undergo nitration (red dots) and in this way are “marked” for immune recognition by complement-like proteins circulating in the mosquito haemolymph [including thioester protein 1 (TEP1)]. Following recognition, TEP1 binds to the ookinete surface to initiate lysis or melanisation that result in parasite killing. A second, “late-phase” immune response limits oocyst survival and involves the production of nitric oxide (NO) by the signal transducer and activator of transcription (STAT) pathway leading to parasite killing. While increased levels of NO have been implicated in this process, it is unclear to what extent the midgut, fat body and possibly haemocytes may contribute to the “late-phase” response. This figure was adapted from and . APL1: Anopheles Plasmodium-responsive leucine-rich repeat protein 1; BL: basal lamina; LRIM1: leucine-rich immune molecule 1; ME: midgut epithelium; NOS: NO synthase; PM: peritrophic matrix.
Paper: The Plasmodium bottleneck: malaria parasite losses in the mosquito vector. Ryan C Smith, et al. Mem Inst Oswaldo Cruz. 2014 Aug;109(5):644-661. PMC4156458, F3
Pathway figure: Plasmodium bottleneck: malaria parasite losses in the mosquito vector
